Reaction: (14S,21R)-dihydroxy-(4Z,7Z,10Z,12E,16Z,19Z)-docosahexaenoate (MNXM33394) + an oxidized flavin (MNXM729100) + H2O (WATER) = (14S)-hydroxy-(4Z,7Z,10Z,12E,16Z,19Z)-docosahexaenoate (MNXM33396) + a reduced flavin (MNXM728238) + O2 (MNXM735438)
Not balanced or not checked.
Compounds:
- (14S,21R)-dihydroxy-(4Z,7Z,10Z,12E,16Z,19Z)-docosahexaenoate (MNXM33394; chebi:136533), C22H31O4, charge -1, SMILES C[C@@H](O)/C=C\C/C=C\C[C@H](O)/C=C/C=C\C/C=C\C/C=C\CCC(=O)[O-]
- an oxidized flavin (MNXM729100; chebi:60531), C12H8N4O2*, charge -1, SMILES [*]N1C2=CC(C)=C(C)C=C2N=C2C(=O)[N-]C(=O)N=C21
- H2O (WATER; mnx:WATER), H2O, charge 0, SMILES [H]O[H]
- (14S)-hydroxy-(4Z,7Z,10Z,12E,16Z,19Z)-docosahexaenoate (MNXM33396; chebi:136526), C22H31O3, charge -1, SMILES CC/C=C\C/C=C\C[C@H](O)/C=C/C=C\C/C=C\C/C=C\CCC(=O)[O-]
- a reduced flavin (MNXM728238; chebi:62787), C12H11N4O2*, charge 0, SMILES [*]N1C2=CC(C)=C(C)C=C2NC2=C1NC(=O)NC2=O
- O2 (MNXM735438; chebi:15379), O2, charge 0, SMILES O=O

The same reaction in each source database:
- MetaCyc: (14S)-HDoHE + a reduced [NADPH-hemoprotein reductase] + dioxygen => 14(S),21(R)-diHDoHE + an oxidized [NADPH-hemoprotein reductase] + H2O + H+

Names: unspecific monooxygenase
EC numbers: 1.14.14.1 (unspecific monooxygenase)
Source identifiers: MetaCyc RXN-23022
MetaNetX MNXR199716
